MNXR178969: TRANS-RXNAVI-26732.ce.brachyexp.CPD-357_CPD-357

Reaction: H(+) (MNXM1) [side 1] + D-iditol (MNXM3573) [side 1] + ADP (MNXM40333) [side 1] + phosphate (MNXM9) [side 1] = D-iditol (MNXM3573) [side 2] + ATP (MNXM3) [side 1] + H2O (WATER) [side 1]
Mass and charge balanced. Transport between compartments.
Compounds:
- H(+) (MNXM1; mnx:PROTON), H, charge 1, SMILES [H+]
- D-iditol (MNXM3573; chebi:17459), C6H14O6, charge 0, SMILES OC[C@@H](O)[C@H](O)[C@@H](O)[C@H](O)CO
- ADP (MNXM40333; chebi:456216), C10H12N5O10P2, charge -3, SMILES NC1=NC=NC2=C1N=CN2[C@@H]1O[C@H](COP(=O)([O-])OP(=O)([O-])[O-])[C@@H](O)[C@H]1O
- phosphate (MNXM9; chebi:43474), HO4P, charge -2, SMILES [H]OP(=O)([O-])[O-]
- ATP (MNXM3; chebi:30616), C10H12N5O13P3, charge -4, SMILES NC1=NC=NC2=C1N=CN2[C@@H]1O[C@H](COP(=O)([O-])OP(=O)([O-])OP(=O)([O-])[O-])[C@@H](O)[C@H]1O
- H2O (WATER; mnx:WATER), H2O, charge 0, SMILES [H]O[H]

The same reaction in each source database:
- ModelSEED rxn29749 (TRANS-RXNAVI-26732.ce.brachyexp.CPD-357_CPD-357): H2O [inside] + ATP [inside] + D-Iditol [outside] = ADP [inside] + Phosphate [inside] + H+ [inside] + D-Iditol [inside]
